EC 4.1.99.22: GTP 3',8-cyclase (BRENDA) (part 1 of 2)
Reaction: GTP + S-adenosyl-L-methionine + reduced electron acceptor = (8S)-3',8-cyclo-7,8-dihydroguanosine 5'-triphosphate + 5'-deoxyadenosine + L-methionine + oxidized electron acceptor
Class: Lyases > Carbon-carbon lyases > Other carbon-carbon lyases
Synonyms: cnx2, MoaA, MoaC, Moco-biosynthesis protein, MOCS1A, MOCS1B, MogA, molybdenum cofactor biosynthetic enzyme, molybdenum-cofactor biosynthesis protein
KEGG pathways: Folate biosynthesis
MetaCyc pathways: molybdopterin biosynthesis

Protein in Staphylococcus aureus: studied in [Lees 2009, Hover 2013]; moaA (P65388) [Hänzelmann 2004b, Hänzelmann 2006, Hover 2015b]; moaA (P69848) [Hover 2015a, Hover 2015c]
Natural substrates and products in Staphylococcus aureus: GTP -> cyclic pyranopterin phosphate + diphosphate [Lees 2009]; GTP -> cyclic pyranopterin phosphate + diphosphate (the enzyme catalyses an early step in the biosynthesis of the molybdenum cofactor) [Hänzelmann 2004b, Hänzelmann 2006]; (8S)-3',8-cyclo-7,8-dihydroguanosine 5'-triphosphate -> cyclic pyranopterin phosphate + diphosphate (reaction of MoaC) [Hover 2013]; GTP -> (8S)-3',8-cyclo-7,8-dihydroguanosine 5'-triphosphate (reaction of MoaA with GTP, S-adenosyl-L-methionine, and sodium dithionite in the absence of MoaC) [Hover 2013]; MoaA catalyzes a unique radical C-C bond formation reaction via a 5'-deoxyadenosyl radical intermediate and that, in contrast to previous proposals, MoaC plays a major role in the complex rearrangement to generate the pyranopterin ring [Hover 2013]; GTP + S-adenosyl-L-methionine + reduced electron acceptor -> (8S)-3',8-cyclo-7,8-dihydroguanosine 5'-triphosphate + 5'-deoxyadenosine + L-methionine + oxidized electron acceptor [Hover 2015b]
Substrates and products in Staphylococcus aureus: GTP -> cyclic pyranopterin phosphate + diphosphate (the S-adenosyl-L-methionine-dependent enzyme MoaA, in concert with MoaC, catalyzes the first step of molybdenum cofactor biosynthesis, the conversion of 5'-GTP into precursor Z) [Lees 2009]; GTP -> cyclic pyranopterin phosphate + diphosphate (the reaction is catalysed by MoaA and requires the action of MoaC) [Hänzelmann 2004b]; GTP -> cyclic pyranopterin phosphate + diphosphate (the reaction is catalyzed by the S-adenosyl-L-methionine-dependent enzyme MoaA and the accessory protein MoaC. This reaction involves the radical-initiated intramolecular rearrangement of the guanine C8 atom) [Hänzelmann 2006]; (8S)-3',8-cyclo-7,8-dihydroguanosine 5'-triphosphate -> cyclic pyranopterin phosphate + diphosphate (reaction of MoaC, which is responsible for the formation of the cyclic phosphate; product: NMR spectroscopy product analysis) [Hover 2013]; GTP -> (8S)-3',8-cyclo-7,8-dihydroguanosine 5'-triphosphate (reaction of MoaA; product: NMR spectroscopy product analysis) [Hover 2013]; MoaA/C coupled assay. MoaA catalyzes a unique radical C-C bond formation reaction and that, in contrast to previous proposals, MoaC plays a major role in the complex rearrangement to generate the pyranopterin ring [Hover 2013]; GMP[CH2]PP + S-adenosyl-L-methionine + reduced electron acceptor -> (8S)-3',8-cyclo-7,8-dihydroguanosine-P[CH2]PP + 5'-deoxyadenosine + L-methionine + oxidized electron acceptor (substrate has a methylene bridge in place of an oxygen between the alpha and bveta phosphate groups; product: product has a methylene bridge in place of an oxygen between the alpha and beta phosphate groups and product is an uncleavable substrate analogue of cyclic pyranopterin monophosphate synthase accessory protein MoaC) [Hover 2015a]; GTP + S-adenosyl-L-methionine + reduced electron acceptor -> (8S)-3',8-cyclo-7,8-dihydroguanosine 5'-triphosphate + 5'-deoxyadenosine + L-methionine + oxidized electron acceptor (product: pyranopterin triphosphate is formed as a by-product, the amount is 0.43% of (8S)-3',8-cyclo-7,8-dihydroguanosine 5'-triphosphate + 5'-deoxyadenosine formed) [Hover 2015c]
Cofactors in Staphylococcus aureus: S-adenosyl-L-methionine (the S-adenosyl-L-methionine-dependent enzyme MoaA, in concert with MoaC, catalyzes the first step of molybdenum cofactor biosynthesis, the conversion of 5'-GTP into precursor Z) [Lees 2009]; iron-sulfur centre (binds 1 4Fe-4S cluster coordinated with 3 cysteines and an exchangeable S-adenosyl-L-methionine and 1 4Fe-4S cluster coordinated with 3 cysteines and the GTP-derived substrate) [Hänzelmann 2004b]; iron-sulfur centre (MoaA harbors an N-terminal [4Fe-4S] cluster, which is involved in the reductive cleavage of S-adenosyl-L-methionine and generates a 5'-deoxyadenosyl radical, and a C-terminal [4Fe-4S] cluster presumably involved in substrate binding andor activation. MoaA binds 5'-GTP with high affinity and interacts through its C-terminal [4Fe-4S] cluster with the guanine N1 and N2 atoms) [Hänzelmann 2006]; S-adenosyl-L-methionine (MoaA as a radical S-adenosyl-L-methionine enzyme) [Hover 2013]
Metals and ions in Staphylococcus aureus: iron-sulfur centre (guanine N1 binds to [4Fe-4S] cluster II) [Lees 2009]; iron-sulfur centre (binds 1 4Fe-4S cluster coordinated with 3 cysteines and an exchangeable S-adenosyl-L-methionine and 1 4Fe-4S cluster coordinated with 3 cysteines and the GTP-derived substrate) [Hänzelmann 2004b]; iron-sulfur centre (MoaA harbors an N-terminal [4Fe-4S] cluster, which is involved in the reductive cleavage of S-adenosyl-L-methionine and generates a 5'-deoxyadenosyl radical, and a C-terminal [4Fe-4S] cluster presumably involved in substrate binding andor activation. MoaA binds 5'-GTP with high affinity and interacts through its C-terminal [4Fe-4S] cluster with the guanine N1 and N2 atoms) [Hänzelmann 2006]; Fe2+ (MoaA harbors two [4Fe-4S]2+,1+ clusters, the N-terminal is used for reductive cleavage of S-adenosyl-L-methionine, the C-terminal [4Fe-4S] cluster binds various purine nucleoside 5'-triphosphates including GTP) [Hover 2013]
Activators (+) in Staphylococcus aureus: MoaC protein (the S-adenosyl-L-methionine-dependent enzyme MoaA, in concert with MoaC, catalyzes the first step of molybdenum cofactor biosynthesis, the conversion of 5'-GTP into precursor Z) [Lees 2009]; MoaC protein (formation cyclic pyranopterin monophosphate by MoaA requires the action of MoaC protein) [Hänzelmann 2004b]; MoaC protein (the reaction is catalyzed by the S-adenosylmethionine-dependent enzyme MoaA and the accessory protein MoaC) [Hänzelmann 2006]
KM in Staphylococcus aureus: 0.00079 mM for (8S)-3',8-cyclo-7,8-dihydroguanosine 5'-triphosphate (pH 7.6, 25°C, MoaC) [Hover 2013]; 0.0031 mM for GTP (wild-type, pH 7.6, 25°C) [Hover 2015b]; 0.0051 mM for S-adenosyl-L-methionine (wild-type, pH 7.6, 25°C) [Hover 2015b]; 0.0069 mM for GTP (mutant D198A, pH 7.6, 25°C) [Hover 2015b]; 0.036 mM for S-adenosyl-L-methionine (mutant D198A, pH 7.6, 25°C) [Hover 2015b]
kcat in Staphylococcus aureus: 0.00007 s-1 for S-adenosyl-L-methionine (mutant D198A, pH 7.6, 25°C) [Hover 2015b]; 0.00008 s-1 for GTP (mutant D198A, pH 7.6, 25°C) [Hover 2015b]; 0.0007 s-1 for GTP (wild-type, pH 7.6, 25°C) [Hover 2015b]; 0.00075 s-1 for S-adenosyl-L-methionine (wild-type, pH 7.6, 25°C) [Hover 2015b]
Function in Staphylococcus aureus: physiological function (the GG motif is essential for the activity of MoaA to produce (8S)-3',8-cyclo-7,8-dihydroguanosine 5'-triphosphate from GTP, and synthetic peptides corresponding to the C-terminal region of wild-type MoaA rescue the GTP 3',8-cyclase activity of the GG-motif mutants. The C-terminal tail containing the GG motif interacts with the SAM-binding pocket of MoaA, and is essential for the binding of SAM and subsequent radical initiation) [Hover 2015b]; physiological function (the physiological function of MoaA is the conversion of GTP to (8S)-3',8-cyclo-7,8-dihydroguanosine 5'-triphosphate (GTP 3?,8-cyclase), and that of MoaC is to catalyze the rearrangement of (8S)-3',8-cyclo-7,8-dihydroguanosine 5'-triphosphate into cyclic pyranopterin) [Hover 2015c]
Variants in Staphylococcus aureus: C24S/C28S/C31S (the mutant does not contain the catalytic S-adenosyl-L-methionine-binding cluster I) [Lees 2009]; N124A/N165A (mutation reduces binding of 5'-GTP) [Hänzelmann 2006]; R17A (complete loss of activity) [Hänzelmann 2006]; R17A/R266A/R268A (complete loss of activity) [Hänzelmann 2006]; R192A (80% loss of activity) [Hänzelmann 2006]; R266A (complete loss of activity) [Hänzelmann 2006]; R268A (complete loss of activity) [Hänzelmann 2006]; R71A (80% loss of activity) [Hänzelmann 2006]; S126A (mutant enzyme with low activity) [Hänzelmann 2006]; T73A (mutant enzyme with low activity) [Hänzelmann 2006]; Y30A (mutant enzyme with low activity) [Hänzelmann 2006]; D198A (mutation in GG motif, decrease in affinity for S-adenosine-L-methionine) [Hover 2015b]; G339A (mutation in GG motif, loss of activity) [Hover 2015b]; G340A (mutation in GG motif, loss of activity) [Hover 2015b]
Subunits in Staphylococcus aureus: dimer (2 * 42000, in solution MoaA exists as a monomer (41000 Da) and dimer (82000 Da)) [Hänzelmann 2004b]; monomer (1 * 42000, in solution MoaA exists as a monomer (41000 Da) and dimer (82000 Da)) [Hänzelmann 2004b]
Molecular weight in Staphylococcus aureus: 41000 Da (monomer, in solution MoaA exists as a monomer (41000 Da) and dimer (82000 Da), gel filtration) [Hänzelmann 2004b]; 42000 Da (1 * 42000, in solution MoaA exists as a monomer (41000 Da) and dimer (82000 Da)) [Hänzelmann 2004b]; 42000 Da (2 * 42000, in solution MoaA exists as a monomer (41000 Da) and dimer (82000 Da)) [Hänzelmann 2004b]; 82000 Da (homodimer, in solution MoaA exists as a monomer (41000 Da) and dimer (82000 Da), gel filtration) [Hänzelmann 2004b]
pH optimum in Staphylococcus aureus: 9 (assay at) [Hänzelmann 2006]; 7.6 (assay at, MoaA and MoaC) [Hover 2013]
Temperature optimum in Staphylococcus aureus: 22 °C (assay at) [Hänzelmann 2006]; 25 °C (assay at, MoaA and MoaC) [Hover 2013]
Crystal structure in Staphylococcus aureus: crystals are grown under anaerobic conditions, hanging drop vapor diffusion technique, crystals belong to space group P2(1)2(1)2(1) with cell dimensions of a = 48.1, b = 102.4, and c = 191.2 A and contain two molecules per asymmetric unit, structures of MoaA in the apo-state (2.8 A) and in complex with S-adenosyl-L-methionine (2.2 A) [Hänzelmann 2004b]; crystal structure of wild-type MoaA, MoaA-R17A/R266A/R268A and MoaA in complex with 5'-GTP2.35 A resolution [Hänzelmann 2006]
Cloning in Staphylococcus aureus: expressed as His-tagged proteins in Escherichia coli [Hänzelmann 2004b]; expression in Escherichia coli [Hover 2015a, Hover 2015b]
Purification in Staphylococcus aureus: purified under anaerobic conditions [Hänzelmann 2004b]
Names used in Staphylococcus aureus: MoaA [Lees 2009, Hänzelmann 2004b, Hänzelmann 2006, Hover 2013, Hover 2015a, Hover 2015b]; MoaC [Hänzelmann 2004b, Hover 2013]

Protein in Homo sapiens: studied in [Hänzelmann 2004a, Hover 2013]; MOCS1 (Q9NZB8) [Gray 2000]
Natural substrates and products in Homo sapiens: GTP -> cyclic pyranopterin phosphate + diphosphate (the enzyme catalyses an early step in the biosynthesis of the molybdenum cofactor) [Hänzelmann 2004a]
Substrates and products in Homo sapiens: GTP -> cyclic pyranopterin phosphate + diphosphate [Hänzelmann 2004a]; (8S)-3',8-cyclo-7,8-dihydroguanosine 5'-triphosphate -> cyclic pyranopterin phosphate + diphosphate (reaction of MOCS1B, responsible for the formation of the cyclic phosphate; product: NMR spectroscopy product analysis) [Hover 2013]
Cofactors in Homo sapiens: iron-sulfur centre (contains two oxygen-sensitive FeS clusters, each coordinated by three cysteine residues. A redox-active [4Fe-4S]2+ cluster is ligated by an N-terminal CX3CX2C motif as is the case with all other D-adenosylmethionione-dependent radical enzymes investigated thus far. A C-terminal CX2CX13C motif that is unique to MOCS1A and its orthologs primarily ligates a [3Fe-4S] cluster. MOCS1A can be reconstituted in vitro under anaerobic conditions to yield a form containing two [4Fe-4S]2+ clusters. The N-terminal [4Fe-4S]2+ cluster is rapidly degraded by oxygen via a semistable [2Fe-2S]2+ cluster intermediate, and the C-terminal [4Fe-4S]2+ cluster is rapidly degraded by oxygen to yield a semistable [3Fe-4S] cluster intermediate) [Hänzelmann 2004a]
Metals and ions in Homo sapiens: iron-sulfur centre (contains two oxygen-sensitive FeS clusters, each coordinated by only three cysteine residues. A redox-active [4Fe-4S]2+,+cluster is ligated by an N-terminal CX3CX2C motif as is the case with all other D-adenosylmethionione-dependent radical enzymes investigated thus far. A C-terminal CX2CX13C motif that is unique to MOCS1A and its orthologs primarily ligates a [3Fe-4S]0 cluster. MOCS1A can be reconstituted in vitro under anaerobic conditions to yield a form containing two [4Fe-4S]2+clusters. The N-terminal [4Fe-4S]2+cluster is rapidly degraded by oxygen via a semistable [2Fe-2S]2+ cluster intermediate, and the C-terminal [4Fe-4S]2+ cluster is rapidly degraded by oxygen to yield a semistable [3Fe-4S]0 cluster intermediate) [Hänzelmann 2004a]
KM in Homo sapiens: 0.00006 mM for (8S)-3',8-cyclo-7,8-dihydroguanosine 5'-triphosphate (pH 7.6, 25°C, MOCS1B) [Hover 2013]
Expression in Homo sapiens: the first two enzymes of the molybdopterin biosynthesis pathway are encoded by the MOCS1 locus in humans. Isoform MOCS1A and isoform MOCS1B form a complex that catalyzes the conversion of 5'-GTP to cyclic pyranopterin monophosphate. They are encoded by an apparently bicistronic MOCS1AMOCS1B transcript which bypasses the normal termination nonsense codon of MOCS1A resulting in fusion of the MOCS1A and MOCS1B open reading frames. The bicistronic form of MOCS1 mRNA is likely to only produce MOCS1A protein and suggests that MOCS1B is translated only as a fusion with MOCS1A [Gray 2000]
pH optimum in Homo sapiens: 7.6 (assay at, MOCS1B) [Hover 2013]
Temperature optimum in Homo sapiens: 25 °C (assay at, MOCS1B) [Hover 2013]
Cloning in Homo sapiens: expression in Escherichia coli [Hänzelmann 2004a]; MOCS1B overexpression in Escherichia coli strain BL21(DE3) [Hover 2013]
Purification in Homo sapiens: recombinant MOCS1B from Escherichia coli strain BL21(DE3) by streptomycin sulfate and ammonium sulfate precipitation steps, nickel affinity chromatography, gell filtration, and ultrafiltration [Hover 2013]
Names used in Homo sapiens: MOCS1A [Hänzelmann 2004a, Gray 2000]; MOCS1B [Hover 2013]

Protein in Arabidopsis thaliana: CNX2 (Q39055) [Kruse 2018]
Natural substrates and products in Arabidopsis thaliana: GTP + S-adenosyl-L-methionine + reduced electron acceptor -> (8S)-3',8-cyclo-7,8-dihydroguanosine 5'-triphosphate + 5'-deoxyadenosine + L-methionine + oxidized electron acceptor [Kruse 2018]
Cofactors in Arabidopsis thaliana: Fe-S center (CNX2/MOCS1A is an FeS enzyme depending on two Fe4S4 clusters, which are assembled by the mitochondrial FeS cluster assembly pathway) [Kruse 2018]
Metals and ions in Arabidopsis thaliana: Fe2+ (CNX2/MOCS1A is an FeS enzyme depending on two Fe4S4 clusters, which are assembled by the mitochondrial FeS cluster assembly pathway) [Kruse 2018]
Function in Arabidopsis thaliana: malfunction (cyclic pyranopterin monophosphate (cPMP) is strongly decreased in cnx2 mutants. Phenotype of T-DNA insertion mutant line cnx2-1, the cnx2-1 knockout is seedling-lethal but growth is rescued by ammonia, overview. Mutant xd22 has a mutation in CNX2 affecting the proximal FeS cluster loop. With hypoxanthine as a substrate, no activity is detectable in leaves from cnx2-2 plants. Nitrate reductase activity in leaf extract from cnx2-2 is 55% compared to wild-type values. Genetic complementation and strongly decreased activities of Moco enzymes show that the mutation in xd22 (R88Q) is located in CNX2, line cnx2-2, encoding the first step in Moco biosynthesis. The cnx2-2 mutation is not a knockout allele and growth is rescued by ammonia. Crosses between heterozygous cnx2-1 CNX2 and homozygous cnx2-2 plants give F1 offspring in two phenotype categories: seedlings with wild-type appearance corresponding to cnx2-1 CNX2 and small chlorotic seedlings that are genotyped as cnx2-1 cnx2-2) [Kruse 2018]; metabolism (molybdenum cofactor (Moco) biosynthesis starts with the condensation of GTP into cyclic pyranopterin monophosphate (cPMP) by the consecutive action of GTP 3',8-cyclase and cPMP synthase, encoded by CNX2 and CNX3 in plants, respectively, pathways for FeS cluster assembly and Moco biosynthesis in Arabidopsis thaliana, overview) [Kruse 2018]
Localisation in Arabidopsis thaliana: mitochondrion [Kruse 2018]
Variants in Arabidopsis thaliana: generation of cnx2 mutants by T-DNA insertion, line cnx2-1, and point mutation, line cnx2-2. Mutation mapping by whole genome sequencing, phenotype analyses [Kruse 2018]; R88Q (mutant xd22 has a mutation in CNX2 affecting the proximal FeS cluster loop. Complementation of the cnx2-2 phenotype by a genomic fragment including the promoter region from position -1224 and UTRs, amplified by PCR. Mutant cnx2-2 plants are transformed using Agrobacterium tumefaciens strain GV3101. The cnx2-2 mutation is not a knockout allele and growth is rescued by ammonia. Crosses between heterozygous cnx2-1 CNX2 and homozygous cnx2-2 plants give F1 offspring in two phenotype categories: seedlings with wild-type appearance corresponding to cnx2-1 CNX2 and small chlorotic seedlings that are genotyped as cnx2-1 cnx2-2) [Kruse 2018]
Cloning in Arabidopsis thaliana: gene CNX2, DNA and amino acid sequence determination and analysis of wild-type and mutant enzymes CNX2, i.e. 2065 genome-wide SNPs and 54 within the mapping interval of chromosome 2, viable allele of cnx2 in Arabidopsis thaliana [Kruse 2018]
Names used in Arabidopsis thaliana: AT2G31955 [Kruse 2018]; cnx2 [Kruse 2018]; CNX2/MOCS1A [Kruse 2018]; MOCS1A [Kruse 2018]

Protein in Aquifex aeolicus: mog (O66472) (mog gene, aq_061) [Kanaujia 2011]
Substrates and products in Aquifex aeolicus: binding energetics of substrates and compounds, e.g. GTP, GMP, GDP, AMP, ADP, ATP, and molydopterin, docking study, overview [Kanaujia 2011]
KM in Aquifex aeolicus: molecular dynamics and docking studies with several small molecules, including substrate and product, binding affinities towards AaMogA, overview [Kanaujia 2011]
Subunits in Aquifex aeolicus: homology structure comparisons for identification of residues involved in protein oligomerization, overview [Kanaujia 2011]
Crystal structure in Aquifex aeolicus: purified recombinant enzyme, mixing of 0.001 ml of 24 mg/ml protein in 20 mM Tris-HCl, pH 8.0, and 0.2 M NaCl, with 0.001 ml of reservoir solution containing 40% v/v PEG 600, 100 mM CHES buffer, pH 9.5, or 0.2 M ammonium acetate, 0.1 M Bis-Tris, pH 5.5, 25% w/v PEG 3350, 1 week, two different crystal forms, X-ray diffraction structure determination and analysis at 1.7-1.9 A resolution, molecular replacement method [Kanaujia 2011]
Cloning in Aquifex aeolicus: gene mog, phylogenetic tree, expression of His-tagged enzyme in Escherichia coli strain BL21-CodonPlus(DE3)-RIL [Kanaujia 2011]
Purification in Aquifex aeolicus: recombinant enzyme from Escherichia coli strain BL21-CodonPlus(DE3)-RIL by two different times of gel filtration and anion exchange chromatography, followed by gel filtration and hydroxyapatite chromatography, and a last step of gel filtration [Kanaujia 2011]
Names used in Aquifex aeolicus: Moco-biosynthesis protein [Kanaujia 2011]; MogA [Kanaujia 2011]; molybdenum-cofactor biosynthesis protein [Kanaujia 2011]

Protein in Thermus thermophilus: TTHA0341 (Q5SLF2) (gene TTHA0341) [Kanaujia 2011]
Substrates and products in Thermus thermophilus: binding energetics of substrates and compounds, e.g. GTP, GMP, GDP, AMP, ADP, ATP, and molydopterin, docking study, overview [Kanaujia 2011]
KM in Thermus thermophilus: molecular dynamics and docking studies with several small molecules, including substrate and product, binding affinities towards TtMogA, overview [Kanaujia 2011]
Subunits in Thermus thermophilus: homology structure comparisons for identification of residues involved in protein oligomerization, overview [Kanaujia 2011]
Crystal structure in Thermus thermophilus: purified recombinant enzyme, X-ray diffraction structure determination and analysis at 1.64 A resolution, molecular replacement method [Kanaujia 2011]
Cloning in Thermus thermophilus: gene mogA, phylogenetic tree, recombinant expression [Kanaujia 2011]
Purification in Thermus thermophilus: recombinant enzyme [Kanaujia 2011]
Names used in Thermus thermophilus: Moco-biosynthesis protein [Kanaujia 2011]; MogA [Kanaujia 2011]; molybdenum-cofactor biosynthesis protein [Kanaujia 2011]

Protein in Escherichia coli: studied in [Iobbi-Nivol 2013, Buehning 2017]
Natural substrates and products in Escherichia coli: GTP -> cyclic pyranopterin phosphate + diphosphate (MoaA cleaves GTP by a radical mechanism, a 5'-desoxyadenosyl radical is generated from S-adenosyl-L-methionine at the N-terminal cluster facilitating hydrogen abstraction at either the C8 of the guanine or the C2' or C3' atoms of the ribose. Insertion of the formyl group between the ribose C2' and C3' carbons might also require radical mediation. MoaC is involved in the cleavage of the dihydropyrazine-type intermediate pyrophosphate group and formation of the cPMP cyclic phosphate group) [Iobbi-Nivol 2013]
Substrates and products in Escherichia coli: GTP -> cyclic pyranopterin phosphate + diphosphate [Iobbi-Nivol 2013]
Cofactors in Escherichia coli: S-adenosyl-L-methionine (MoaAis a radical S-adenosyl-L-methionine (SAM) enzyme. S-adenosyl-L-methionine serves as the free radical initiator and undergoes cleavage to methionine and a 5'-deoxyadenosyl radical that in turn initiates radical formation of substrate molecules or of glycyl residues within the target enzymes to activate them for radical-based chemistry. The source of the electron required for the cleavage of SAM is a reduced form of a conserved FeS cluster within the protein) [Iobbi-Nivol 2013]
Metals and ions in Escherichia coli: Fe2+ (MoaA contains two oxygen-sensitive [4Fe-4S] clusters, one typical for S-adenosylmethionine-dependent radical enzymes at the N-terminus and an additional C-terminal cluster unique to MoaA proteins) [Iobbi-Nivol 2013]
Function in Escherichia coli: metabolism (the enzyme MoaA catalyzes the fist step of molybdenum cofactor (Moco) biosynthesis) [Buehning 2017]; physiological function (the MoaA protein is involved in the conversion of 5'-GTP to cyclic pyranopterin monophosphate in the fist step of molybdenum cofactor (Moco) biosynthesis) [Buehning 2017]
Variants in Escherichia coli: deletion of central components of the ISC system in addition to IscS leads to an overall decrease in Fe-S cluster enzyme and molybdoenzyme activity in addition to a decrease in the number of Fe-S-dependent thiomodifications of tRNA, based on the fact that some proteins involved in Moco biosynthesis and tRNA thiolation are Fe-S-dependent. Complementation of the ISC deficient strains with the suf operon restores the activity of Fe-S-containing proteins, including the MoaA protein, which is involved in the conversion of 5'-GTP to cyclic pyranopterin monophosphate in the fist step of Moco biosynthesis [Buehning 2017]
Names used in Escherichia coli: MoaA [Iobbi-Nivol 2013, Buehning 2017]; MoaC [Iobbi-Nivol 2013]

Protein in Bacteria: studied in [Mehta 2013a, Mehta 2013b]
Reaction and mechanism in Bacteria: GTP + S-adenosyl-L-methionine + reduced electron acceptor = (8S)-3',8-cyclo-7,8-dihydroguanosine 5'-triphosphate + 5'-deoxyadenosine + L-methionine + oxidized electron acceptor (the N-terminal [4Fe-4S] cluster is likely to be responsible for the reductive cleavage of SAM to the 5'-deoxyadenosyl radical and L-methionine and the second cluster binds to N1 of GTP. Upon generation of the 5'-deoxyadenosyl radical, GTP is transformed into (2-amino-7-hydroxy-4,6-dioxo-4,5,5a,6,7,8,9a,10-octahydro-3H-pyrano[3,2-g]pteridin-8-yl)methyl triphosphate via a complex rearrangement reaction where the C8 atom of the purine is inserted between the C2' and the C3' atoms of the ribose moiety. MoaC then catalyzes the intramolecular cyclization reaction of (2-amino-7-hydroxy-4,6-dioxo-4,5,5a,6,7,8,9a,10-octahydro-3H-pyrano[3,2-g]pteridin-8-yl)methyl triphosphate to (2-amino-7-hydroxy-4,6-dioxo-4,5,5a,6,7,8,9a,10-octahydro-3H-pyrano[3,2-g]pteridin-8-yl)methyl triphosphate which is oxidized to 2-amino-6-(2,5-dihydroxy-2-oxido-1,3,2-dioxaphosphinane-4-carbonyl)pteridin-4(3H)-one prior to analysis because of the instability of (2-amino-7-hydroxy-4,6-dioxo-4,5,5a,6,7,8,9a,10-octahydro-3H-pyrano[3,2-g]pteridin-8-yl)methyl triphosphate) [Mehta 2013a]; GTP + S-adenosyl-L-methionine + reduced electron acceptor = (8S)-3',8-cyclo-7,8-dihydroguanosine 5'-triphosphate + 5'-deoxyadenosine + L-methionine + oxidized electron acceptor (proposed mechanism for the MoaA/MoaC-catalyzed reaction, detailed overview. MoaA/MoaC catalyzes a remarkable rearrangement reaction in which the C8 of GTP is inserted into the ribose C2'-C3' bond, several radical reaction intermediates, mass spectrometric analysis) [Mehta 2013b]
Natural substrates and products in Bacteria: GTP -> cyclic pyranopterin phosphate + diphosphate [Mehta 2013a, Mehta 2013b]
Cofactors in Bacteria: S-adenosyl-L-methionine (MoaA is a radical S-adenosylmethionine (SAM) enzyme) [Mehta 2013a]
Metals and ions in Bacteria: Fe2+ (MoaA harbors two [4Fe-4S]2+,1+ clusters, the N-terminal [4Fe-4S] cluster is likely to be responsible for the reductive cleavage of SAM to the 5'-deoxyadenosyl radical and L-methionine and the second cluster binds to N1 of GTP) [Mehta 2013a]
Names used in Bacteria: MoaA [Mehta 2013a, Mehta 2013b]; MoaC [Mehta 2013a, Mehta 2013b]; molybdenum cofactor biosynthetic enzyme [Mehta 2013a, Mehta 2013b]

Protein in Paenarthrobacter nicotinovorans: moaA (Q44118) [Menendez 1996]
Cofactors in Paenarthrobacter nicotinovorans: iron-sulfur centre (the enzyme contains iron-sulfur centres) [Menendez 1996]
Metals and ions in Paenarthrobacter nicotinovorans: iron-sulfur centre (the enzyme contains iron-sulfur centres) [Menendez 1996]
Names used in Paenarthrobacter nicotinovorans: MoaA [Menendez 1996]

Protein in Staphylococcus aureus NCTC 8325: moaA (P69848) [Hover 2015a, Hover 2015c]
Substrates and products in Staphylococcus aureus NCTC 8325: GMP[CH2]PP + S-adenosyl-L-methionine + reduced electron acceptor -> (8S)-3',8-cyclo-7,8-dihydroguanosine-P[CH2]PP + 5'-deoxyadenosine + L-methionine + oxidized electron acceptor (substrate has a methylene bridge in place of an oxygen between the alpha and bveta phosphate groups; product: product has a methylene bridge in place of an oxygen between the alpha and beta phosphate groups and product is an uncleavable substrate analogue of cyclic pyranopterin monophosphate synthase accessory protein MoaC) [Hover 2015a]; GTP + S-adenosyl-L-methionine + reduced electron acceptor -> (8S)-3',8-cyclo-7,8-dihydroguanosine 5'-triphosphate + 5'-deoxyadenosine + L-methionine + oxidized electron acceptor (product: pyranopterin triphosphate is formed as a by-product, the amount is 0.43% of (8S)-3',8-cyclo-7,8-dihydroguanosine 5'-triphosphate + 5'-deoxyadenosine formed) [Hover 2015c]

Protein in Thermus thermophilus HB8 / ATCC 27634 / DSM 579: TTHA0341 (Q5SLF2) (gene TTHA0341) [Kanaujia 2011]
Substrates and products in Thermus thermophilus HB8 / ATCC 27634 / DSM 579: binding energetics of substrates and compounds, e.g. GTP, GMP, GDP, AMP, ADP, ATP, and molydopterin, docking study, overview [Kanaujia 2011]

Protein in Staphylococcus aureus N315: moaA (P65388) [Hover 2015b]
Natural substrates and products in Staphylococcus aureus N315: GTP + S-adenosyl-L-methionine + reduced electron acceptor -> (8S)-3',8-cyclo-7,8-dihydroguanosine 5'-triphosphate + 5'-deoxyadenosine + L-methionine + oxidized electron acceptor [Hover 2015b]

References:
[Menendez 1996] Menendez, C.; Siebert, D.; Brandsch, R. MoaA of Arthrobacter nicotinovorans pAO1 involved in Mo-pterin cofactor synthesis is an Fe-S protein (1996), FEBS Lett., 391, 101-103.
[Lees 2009] Lees, N.S.; Hänzelmann, P.; Hernandez, H.L.; Subramanian, S.; Schindelin, H.; Johnson, M.K.; Hoffman, B.M. ENDOR spectroscopy shows that guanine N1 binds to [4Fe-4S] cluster II of the S-adenosylmethionine-dependent enzyme MoaA: mechanistic implications (2009), J. Am. Chem. Soc., 131, 9184-9185.
[Hänzelmann 2004a] Hänzelmann, P.; Hernandez, H.L.; Menzel, C.; Garcia-Serres, R.; Huynh, B.H.; Johnson, M.K.; Mendel, R.R.; Schindelin, H. Characterization of MOCS1A, an oxygen-sensitive iron-sulfur protein involved in human molybdenum cofactor biosynthesis (2004), J. Biol. Chem., 279, 34721-34732.
[Hänzelmann 2004b] Hänzelmann, P.; Schindelin, H. Crystal structure of the S-adenosylmethionine-dependent enzyme MoaA and its implications for molybdenum cofactor deficiency in humans (2004), Proc. Natl. Acad. Sci. USA, 101, 12870-12875.
[Hänzelmann 2006] Hänzelmann, P.; Schindelin, H. Binding of 5'-GTP to the C-terminal FeS cluster of the radical S-adenosylmethionine enzyme MoaA provides insights into its mechanism (2006), Proc. Natl. Acad. Sci. USA, 103, 6829-6834.
[Kanaujia 2011] Kanaujia, S.P.; Jeyakanthan, J.; Shinkai, A.; Kuramitsu, S.; Yokoyama, S.; Sekar, K. Crystal structures, dynamics and functional implications of molybdenum-cofactor biosynthesis protein MogA from two thermophilic organisms (2011), Acta Crystallogr. Sect. F, 67, 2-16.
[Mehta 2013a] Mehta, A.P.; Hanes, J.W.; Abdelwahed, S.H.; Hilmey, D.G.; Haenzelmann, P.; Begley, T.P. Catalysis of a new ribose carbon-insertion reaction by the molybdenum cofactor biosynthetic enzyme MoaA (2013), Biochemistry, 52, 1134-1136.
[Iobbi-Nivol 2013] Iobbi-Nivol, C.; Leimkuehler, S. Molybdenum enzymes, their maturation and molybdenum cofactor biosynthesis in Escherichia coli (2013), Biochim. Biophys. Acta, 1827, 1086-1101.
[Mehta 2013b] Mehta, A.P.; Abdelwahed, S.H.; Begley, T.P. Molybdopterin biosynthesis: trapping an unusual purine ribose adduct in the MoaA-catalyzed reaction (2013), J. Am. Chem. Soc., 135, 10883-10885.
[Hover 2013] Hover, B.M.; Loksztejn, A.; Ribeiro, A.A.; Yokoyama, K. Identification of a cyclic nucleotide as a cryptic intermediate in molybdenum cofactor biosynthesis (2013), J. Am. Chem. Soc., 135, 7019-7032.
[Hover 2015a] Hover, B.M.; Lilla, E.A.; Yokoyama, K. Mechanistic investigation of cPMP synthase in molybdenum cofactor biosynthesis using an uncleavable substrate analogue (2015), Biochemistry, 54, 7229-7236.
[Hover 2015b] Hover, B.M.; Yokoyama, K. C-Terminal glycine-gated radical initiation by GTP 3',8-cyclase in the molybdenum cofactor biosynthesis (2015), J. Am. Chem. Soc., 137, 3352-3359.
[Hover 2015c] Hover, B.M.; Tonthat, N.K.; Schumacher, M.A.; Yokoyama, K. Mechanism of pyranopterin ring formation in molybdenum cofactor biosynthesis (2015), Proc. Natl. Acad. Sci. USA, 112, 6347-6352.
[Gray 2000] Gray, T.A.; Nicholls, R.D. Diverse splicing mechanisms fuse the evolutionarily conserved bicistronic MOCS1A and MOCS1B open reading frames (2000), RNA, 6, 928-936.
[Kruse 2018] Kruse, I.; Maclean, A.E.; Hill, L.; Balk, J. Genetic dissection of cyclic pyranopterin monophosphate biosynthesis in plant mitochondria (2018), Biochem. J., 475, 495-509 .
[Buehning 2017] Buehning, M.; Valleriani, A.; Leimkuehler, S. The role of SufS is restricted to Fe-S cluster biosynthesis in Escherichia coli (2017), Biochemistry, 56, 1987-2000 .